MNXR150908: reaction in the MetaNetX namespace

Reaction: phylloquinone (MNXM1364296) + a reduced flavin (MNXM728238) + O2 (MNXM735438) = omega-Hydroxyphylloquinone (MNXM728830) + an oxidized flavin (MNXM729100) + H2O (WATER)
Not balanced or not checked.
Compounds:
- phylloquinone (MNXM1364296; chebi:18067), C31H46O2, charge 0, SMILES CC1=C(C/C=C(\C)CCC[C@H](C)CCC[C@H](C)CCCC(C)C)C(=O)C2=C(C=CC=C2)C1=O
- a reduced flavin (MNXM728238; chebi:62787), C12H11N4O2*, charge 0, SMILES [*]N1C2=CC(C)=C(C)C=C2NC2=C1NC(=O)NC2=O
- O2 (MNXM735438; chebi:15379), O2, charge 0, SMILES O=O
- omega-Hydroxyphylloquinone (MNXM728830; keggC:C20806), C31H46O3, charge 0, SMILES CC1=C(C/C=C(\C)CCCC(C)CCCC(C)CCCC(C)CO)C(=O)C2=C(C=CC=C2)C1=O
- an oxidized flavin (MNXM729100; chebi:60531), C12H8N4O2*, charge -1, SMILES [*]N1C2=CC(C)=C(C)C=C2N=C2C(=O)[N-]C(=O)N=C21
- H2O (WATER; mnx:WATER), H2O, charge 0, SMILES [H]O[H]

The same reaction in each source database:
- MetaCyc RXN-15395: phylloquinone + a reduced [NADPH-hemoprotein reductase] + dioxygen => omega-hydroxyphylloquinone + an oxidized [NADPH-hemoprotein reductase] + H2O
